Reaction: a tRNA + a D-alpha-amino acid = a D-aminoacyl-tRNA + H2O
Not balanced or not checked.
Compounds:
- a tRNA (MNXM1089923; rheaG:10123)
- a D-alpha-amino acid (MNXM774; chebi:59871), C2H4NO2*, charge 0, SMILES [*][C@@H]([NH3+])C(=O)[O-]
- a D-aminoacyl-tRNA (MNXM1089924; rheaG:10124)
- H2O (WATER; mnx:WATER), H2O, charge 0, SMILES [H]O[H]

The same reaction in each source database:
- Rhea: a D-aminoacyl-tRNA + H2O = a tRNA + a D-alpha-amino acid + H(+)

Names: D-aminoacyl-tRNA deacylase
EC numbers: 3.1.1.96 (D-aminoacyl-tRNA deacylase)
Source identifiers: Rhea 13953
MetaNetX MNXR165638
